Pathway figure: Coronary artery disease genes SMAD3 and TCF21 promote opposing interactive genetic programs that regulate smooth muscle cell differentiation and disease risk
Paper: Coronary artery disease genes SMAD3 and TCF21 promote opposing interactive genetic programs that regulate smooth muscle cell differentiation and disease risk. Dharini Iyer, et al. PLoS Genet. 2018 Oct;14(10):e1007681. PMC6198989, F6
Possible Homo sapiens genes, matched automatically to the figure's text: TCF21, SMAD3, TGFBR1, TGFBR2, PDGFD, CDKN2B, PDGFRA, LMOD1, PDGFRB, EDNRA, PDGFB, SEMA5A, TWIST1

Caption: Genes in red text reside in replicated CAD associated loci, with genomic and/or functional data supporting their causality [, ] [, , , , –, ]. Gene symbols in ellipses indicate CAD associated transcription factors. HCASMC ChIPseq data presented here or previously published provide evidence of direct transcriptional regulation and RNAseq data provides evidence of directionality [, ]. These and other data reveal a pervasive role of the TGFβ pathway in CAD causality [], and also suggest that linked TCF21 and PDGF signaling is an important component of disease risk.
